# Fzd8+Lrp6
Organism: Mus musculus

Ligands in cell-cell communication lists:
1. Wnt1 (Proto-oncogene Wnt-1): listed by CellChatDB v2, LIANA mouse consensus; WNT signalling; secreted signaling; KEGG: mmu04310; PMID 23209147
2. Wnt10a (Protein Wnt-10a): listed by CellChatDB v2, LIANA mouse consensus; WNT signalling; secreted signaling; KEGG: mmu04310; PMID 23209147
3. Wnt10b (Protein Wnt-10b): listed by CellChatDB v2, LIANA mouse consensus; WNT signalling; secreted signaling; KEGG: mmu04310; PMID 23209147
4. Wnt16 (Protein Wnt-16): listed by CellChatDB v2, LIANA mouse consensus; WNT signalling; secreted signaling; KEGG: mmu04310; PMID 23209147
5. Wnt2 (Protein Wnt-2): listed by CellChatDB v2, LIANA mouse consensus; WNT signalling; secreted signaling; KEGG: mmu04310; PMID 23209147
6. Wnt2b (Protein Wnt-2b): listed by CellChatDB v2, LIANA mouse consensus; WNT signalling; secreted signaling; KEGG: mmu04310; PMID 23209147
7. Wnt3 (Proto-oncogene Wnt-3): listed by CellChatDB v2, LIANA mouse consensus; WNT signalling; secreted signaling; KEGG: mmu04310; PMID 23209147
8. Wnt3a (Protein Wnt-3a): listed by CellChatDB v2, LIANA mouse consensus; WNT signalling; secreted signaling; KEGG: mmu04310; PMID 23209147
9. Wnt4 (Protein Wnt-4): listed by CellChatDB v2, LIANA mouse consensus; WNT signalling; secreted signaling; KEGG: mmu04310; PMID 23209147
10. Wnt6 (Protein Wnt-6): listed by CellChatDB v2, LIANA mouse consensus; WNT signalling; secreted signaling; KEGG: mmu04310; PMID 23209147
11. Wnt7a (Protein Wnt-7a): listed by CellChatDB v2, LIANA mouse consensus; WNT signalling; secreted signaling; KEGG: mmu04310; PMID 23209147
12. Wnt7b (Protein Wnt-7b): listed by CellChatDB v2, LIANA mouse consensus; WNT signalling; secreted signaling; KEGG: mmu04310; PMID 23209147
13. Wnt8a (Protein Wnt-8a): listed by CellChatDB v2, LIANA mouse consensus; WNT signalling; secreted signaling; KEGG: mmu04310; PMID 23209147
14. Wnt8b (Protein Wnt-8b): listed by CellChatDB v2, LIANA mouse consensus; WNT signalling; secreted signaling; KEGG: mmu04310; PMID 23209147
15. Wnt9a (Protein Wnt-9a): listed by CellChatDB v2, LIANA mouse consensus; WNT signalling; secreted signaling; KEGG: mmu04310; PMID 23209147
16. Wnt9b (Protein Wnt-9b): listed by CellChatDB v2, LIANA mouse consensus; WNT signalling; secreted signaling; KEGG: mmu04310; PMID 23209147
17. Wnt5b (Protein Wnt-5b): listed by LIANA mouse consensus